glycine betaine degradation II (mammalian)

Source: MetaCyc pathway diagram

Processes:
1. L-homocysteine + glycine betaine => met + N,N-dimethylglycine
   catalysed by: Gbt; glycine betaine-homocysteine methyltransferase (inhibited by N,N-dimethylglycine, betaine aldehyde, choline); betaine-homocysteine S-methyltransferase (needs or is activated by Zn2+ [cytoplasm]) (inhibited by N,N,N-trimethylaminomethaneboronate [cytoplasm]); betaine--homocysteine S-methyltransferase
2. a tetrahydrofolate + N,N-dimethylglycine + an oxidized electron-transfer flavoprotein + H+ => a reduced electron-transfer flavoprotein + a 5,10-methylenetetrahydrofolate + sarcosine
   catalysed by: dimethylglycine dehydrogenase [mitochondrion]; dimethylglycine dehydrogenase, mitochondrial
3. 2 an oxidized electron-transfer flavoprotein + a tetrahydrofolate + 3 H+ + sarcosine => 2 a reduced electron-transfer flavoprotein + a 5,10-methenyltetrahydrofolate + gly
   catalysed by: BPR-2 [mitochondrial matrix]
4. ser + a tetrahydrofolate <=> a 5,10-methylenetetrahydrofolate + H2O + gly
   catalysed by: serine hydroxymethyltransferase 1; serine hydroxymethyltransferase, cytosolic; GlyA; serine hydroxymethyltransferase, mitochondrial; SHMT; serine hydroxymethyltransferase (needs or is activated by a tetrahydrofolate) (inhibited by PLP, glyoxylate, Na+, K+, Ca2+); serine hydroxymethyltransferase (needs or is activated by PLP) (inhibited by pyridoxamine 5'-phosphate); serine hydroxymethyltransferase [mitochondrion]; GlyA (needs or is activated by PLP) (inhibited by 5,5'-dithio-bis-2-nitrobenzoate, D-ala, methylmethanethiosulfonate, chloride)

Identifier: PWY-3661-1
